Relations of Homo sapiens HTATSF1P2 in Comparative Toxicogenomics Database, through Pathway Commons

HTATSF1P2 is affected by N,N-diethyl-m-toluamide [PMID 28991164]; fipronil [PMID 28991164]; temozolomide [PMID 31758290]; triclosan [PMID 30510588].